Candidate Homo sapiens genes, from OCR of the figure and alias matching: LRP4, DOK7, MUSK, CRKL, CRK, ACHE

Caption: MuSK basal activity is involved in modulating surface AChE in C2C12 cells. (A) MuSK canonical pathway is induced by the binding of presynaptic agrin to the coreceptor LrP4, as well as the subsequent intracellular trans-autophosphorylation and full activation of the receptor. The activated receptor phosphorylated the adapter protein Dok7, which modulates the formation of clusters of the nicotinic Acetylcholine receptors (nAChR). (B) In muscle cells, extracellular AChE directly interacts with the MuSK extracellular domain. Our results suggest that inhibition of basal MuSK activity by Pz-1 induces the removal of aged AChE from the cell membrane of C2C12 cells. Created in BioRender. Moncada-Restrepo, M. (2025) https://BioRender.com/q380i59, accessed on 31 July 2025
Paper: Inhibition of Muscle-Specific Protein Kinase (MuSK) Releases Organophosphate-Aged Acetylcholinesterase (AChE) from C2C12 Cells. Monica Moncada-Restrepo, et al. Toxics. 2025 Oct;13(10). PMC12567851, F5
Pathway figure: MuSK basal activity is involved in modulating surface AChE in C2C12 cells
